Not in pathways in Lactiplantibacillus plantarum
Subsystem of Koduru2022 - Lactobacillus plantarum ATCC8014 (BioModels MODEL2210190006), a genome-scale metabolic model of Lactiplantibacillus plantarum. It holds 68 reactions and 78 genes.

reaction | equation | compartment | EC | gene rule | PMID
4MT2ODC: 4-methylthio 2 oxobutyrate decarboxylase | 4-Methylthio-2-oxobutanoate -> CO2 + Methional | cytoplasm | - | - | -
AALDH: aryl-alcohol dehydrogenase | H+ + Nicotinamide adenine dinucleotide - reduced + Phenylacetaldehyde <-> Nicotinamide adenine dinucleotide + Phenylethyl alcohol | cytoplasm | 1.1.1.90 | COBRAProtein18 [CS400_RS12735] | -
ACACCL: Acetoacetate carboxy-lyase (acetone-forming) | Acetoacetate -> Acetone + CO2 | cytoplasm | 4.1.1.4 | COBRAProtein20 [CS400_RS00360] | -
ADPRDP: ADP-ribose diphosphatase | ADPribose + H2O -> AMP + 2 H+ + alpha-D-Ribose 5-phosphate | cytoplasm | 3.6.1.13 | COBRAProtein59 [CS400_RS09425] or COBRAProtein58 [CS400_RS07820] or COBRAProtein60 [CS400_RS11590] | -
PSUDS: pseudouridylate synthase | alpha-D-Ribose 5-phosphate + Uracil -> H2O + Pseudouridine 5-phosphate | cytoplasm | 4.2.1.70 | COBRAProtein611 [CS400_RS05825] or COBRAProtein614 [CS400_RS08750] or COBRAProtein615 [CS400_RS09575] or COBRAProtein612 [CS400_RS07770] or COBRAProtein616 [CS400_RS11140] or COBRAProtein610 [CS400_RS04590] or COBRAProtein613 [CS400_RS08220] or COBRAProtein609 [CS400_RS04120] | -
ALCD19: alcohol dehydrogenase (glycerol) | D-Glyceraldehyde + H+ + Nicotinamide adenine dinucleotide - reduced <-> Glycerol + Nicotinamide adenine dinucleotide | cytoplasm | 1.1.1.1 | COBRAProtein11 [CS400_RS12085] or COBRAProtein9 [CS400_RS07270] | -
ALDD8x: aldehyde dehydrogenase (D-glyceraldehyde, NAD) | D-Glyceraldehyde + H2O + Nicotinamide adenine dinucleotide -> (R)-Glycerate + 2 H+ + Nicotinamide adenine dinucleotide - reduced | cytoplasm | 1.2.1.3 | COBRAProtein21 [CS400_RS01465] | -
GLYCK: glycerate kinase | ATP + (R)-Glycerate -> 3-Phospho-D-glycerate + ADP + H+ | cytoplasm | 2.7.1.31 | COBRAProtein343 [CS400_RS13695] | -
HPYRRx: glycerate dehydrogenase | H+ + Hydroxypyruvate + Nicotinamide adenine dinucleotide - reduced <-> (R)-Glycerate + Nicotinamide adenine dinucleotide | cytoplasm | 1.1.1.26, 1.1.1.29, 1.1.1.81 | COBRAProtein534 [CS400_RS03345] | -
ASNTRH: Asparaginyl-tRNA hydrolase | L-Asparaginyl-tRNA(Asn) + H2O -> L-Asparagine + 2 H+ + tRNA(Asp) | cytoplasm | 3.1.1.29 | COBRAProtein105 [CS400_RS02205] | -
BPNT: 3',5'-bisphosphate nucleotidase | H2O + Adenosine 3,5-bisphosphate -> AMP + Phosphate | cytoplasm | 3.1.3.7 | - | -
CAT: catalase | 2 Hydrogen peroxide -> 2 H2O + O2 | cytoplasm | 1.11.1.6 | COBRAProtein131 [CS400_RS14985] | -
CCP: ferrocytochrome-c:hydrogen-peroxide oxidoreductase | 2 Ferrocytochrome_c + Hydrogen peroxide + 2 H+ <-> 2 Ferricytochrome_c + 2 H2O | cytoplasm | 1.11.1.5 | COBRAProtein138 [CS400_RS10145] | -
CMPDC: p-coumaric acid decarboxylase | 4-Coumarate + H+ -> 4-vinyl p-coumaric acid + CO2 | cytoplasm | 4.1.1.- | COBRAProtein163 [CS400_RS15360] | -
DAPRPL: D-Alanine:poly(ribitol phosphate) ligase (AMP-forming) | D-Alanine + ATP + poly(ribitol phosphate) <-> O-D-alanyl-poly(ribitol phosphate) + AMP + Diphosphate | cytoplasm | 6.1.1.13 | (COBRAProtein204 [CS400_RS08705] or COBRAProtein207 [lp1406]) and COBRAProtein204 [CS400_RS08705] | -
EPPP: exopolyphosphatase | H2O + Polyphosphate -> 2 H+ + Phosphate | cytoplasm | 3.6.1.11 | COBRAProtein246 [CS400_RS03620] or COBRAProtein245 [CS400_RS01885] or COBRAProtein247 [CS400_RS03630] | -
GLUCYS: glutamate-cysteine ligase | ATP + L-Cysteine + L-Glutamate -> ADP + gamma-L-Glutamyl-L-cysteine + H+ + Phosphate | cytoplasm | 6.3.2.2 | COBRAProtein336 [CS400_RS10150] | -
HCO3E: carbonate dehydratase (HCO3 equilibration reaction) | CO2 + H2O <-> H+ + Bicarbonate | cytoplasm | 4.2.1.1 | COBRAProtein373 [CS400_RS11470] | -
HP3MO: 4-hydroxyphenylacetate 3-monooxygenase | 4-Hydroxyphenylacetate + H+ + Nicotinamide adenine dinucleotide - reduced + O2 -> 3,4-Dihydroxyphenylacetate + H2O + Nicotinamide adenine dinucleotide | cytoplasm | 1.14.13.3 | COBRAProtein385 [CS400_RS00400] | -
HPHLDH: hydroxyphenylpyruvate reductase | 3-(4-Hydroxyphenyl)pyruvate + H+ + Nicotinamide adenine dinucleotide - reduced <-> (R)-3-(4-Hydroxyphenyl)lactate + Nicotinamide adenine dinucleotide | cytoplasm | 1.1.1.237 | - | -
ICHORT: isochorismatase | H2O + Isochorismate -> 2 3 Dihydro 2 3 dihydroxybenzoate + Pyruvate | cytoplasm | 3.3.2.1 | COBRAProtein392 [CS400_RS07245] or COBRAProtein393 [CS400_RS10990] | -
ILDH: indolelactate dehydrogenase | 2 H+ + Indolepyruvate + Nicotinamide adenine dinucleotide - reduced <-> Indolelactate + Nicotinamide adenine dinucleotide | cytoplasm | 1.1.1.110 | - | -
IMLDH: imidazole dehydrogenase | H+ + Imidazole pyruvate + Nicotinamide adenine dinucleotide - reduced <-> imidazole lactate + Nicotinamide adenine dinucleotide | cytoplasm | - | - | -
LCAD: lactaldehyde dehydrogenase | H2O + L-Lactaldehyde + Nicotinamide adenine dinucleotide <-> 2 H+ + L-Lactate + Nicotinamide adenine dinucleotide - reduced | cytoplasm | 1.2.1.21 | - | -
MI1PP: myo-inositol 1-phosphatase | H2O + 1D-myo-Inositol 1-phosphate -> myo-Inositol + Phosphate | cytoplasm | 3.1.3.25 | COBRAProtein468 [CS400_RS09280] | -
MOADCST: MoaD:cysteine sulfur transferase | MPT synthase small subunit MoaD + ATP + L-Cysteine + H2O -> MPT synthase sulfurylated small subunit (MoaD-SH) + AMP + Diphosphate + L-Serine | cytoplasm | - | (COBRAProtein475 [CS400_RS06460] and COBRAProtein476 [CS400_RS06545] and COBRAProtein479 [CS400_RS10155] and COBRAProtein480 [CS400_RS10160]) or (COBRAProtein477 [CS400_RS09405] and COBRAProtein478 [CS400_RS09410] and COBRAProtein475 [CS400_RS06460] and COBRAProtein476 [CS400_RS06545]) | -
NH4DIS: nh4 Dissociation | Ammonium <-> H+ + Ammonia | cytoplasm | - | - | -
NOX1: NADH oxidase (H2O2 forming) | H+ + Nicotinamide adenine dinucleotide - reduced + O2 -> Hydrogen peroxide + Nicotinamide adenine dinucleotide | cytoplasm | 1.6.3.3 | COBRAProtein498 [CS400_RS08455] or COBRAProtein499 [CS400_RS14420] or COBRAProtein501 [lp_1350] or COBRAProtein500 [CS400_RS15515] | -
NPPDO: 2-nitropropane dioxygenase | 2 2-Nitropropane + O2 -> 2 Acetone + 2 H+ + 2 Nitrite | cytoplasm | 1.13.11.32 | COBRAProtein502 [CS400_RS03915] | -
NPR: NADH peroxidase | Hydrogen peroxide + H+ + Nicotinamide adenine dinucleotide - reduced -> 2 H2O + Nicotinamide adenine dinucleotide | cytoplasm | 1.11.1.1 | COBRAProtein504 [CS400_RS10740] or COBRAProtein503 [CS400_RS06310] | -
NTRARx: nitrate reductase (NADH) | H+ + Nicotinamide adenine dinucleotide - reduced + Nitrate -> H2O + Nicotinamide adenine dinucleotide + Nitrite | cytoplasm | 1.7.1.1 | COBRAProtein512 [CS400_RS06550] and COBRAProtein513 [CS400_RS06555] and COBRAProtein514 [CS400_RS06560] and COBRAProtein515 [CS400_RS06565] | -
NTRARy: nitrate reductase (NADPH) | H+ + Nicotinamide adenine dinucleotide phosphate - reduced + Nitrate -> H2O + Nicotinamide adenine dinucleotide phosphate + Nitrite | cytoplasm | 1.7.1.3 | COBRAProtein512 [CS400_RS06550] and COBRAProtein513 [CS400_RS06555] and COBRAProtein514 [CS400_RS06560] and COBRAProtein515 [CS400_RS06565] | -
OPHBDC: 3-octaprenyl-4-hydroxybenzoate carboxy-lyase | 3-Octaprenyl-4-hydroxybenzoate + H+ -> 2-Octaprenylphenol + CO2 | cytoplasm | 4.1.1.98 | COBRAProtein519 [CS400_RS01200] | -
PACTH: phosphonoacetaldehyde hydrolase | H2O + Phosphonoacetaldehyde -> Acetaldehyde + Phosphate | cytoplasm | 3.11.1.1 | COBRAProtein523 [CS400_RS03035] | -
PGLYCP: phosphoglycolate phosphatase | 2-Phosphoglycolate + H2O -> Glycolate + Phosphate | cytoplasm | 3.1.3.18 | COBRAProtein553 [CS400_RS03745] or COBRAProtein555 [CS400_RS14835] or COBRAProtein554 [CS400_RS08405] | -
PHLDH: phenyl lactate dehydrogenase | H+ + Nicotinamide adenine dinucleotide - reduced + Phenylpyruvate <-> Nicotinamide adenine dinucleotide + Phenyl lactate | cytoplasm | 1.1.1.- | - | -
PPA: inorganic diphosphatase | H2O + Diphosphate -> H+ + 2 Phosphate | cytoplasm | 3.6.1.1 | COBRAProtein588 [CS400_RS08005] | -
SADT1: sulfate adenylyltransferase | ATP + H+ + Sulfate -> Adenosine 5-phosphosulfate + Diphosphate | cytoplasm | 2.7.7.4 | COBRAProtein649 [CS400_RS06045] | -
TARTD: L(+)-tartrate dehydratase | L-tartarate -> H2O + Oxaloacetate | cytoplasm | 4.2.1.32 | COBRAProtein681 [CS400_RS04650] and COBRAProtein682 [CS400_RS04655] | -
TPL: tyrosine phenol-lyase | H2O + L-Tyrosine -> Ammonium + Phenol + Pyruvate | cytoplasm | 4.1.99.2 | - | -
TRDR: thioredoxin reductase (NADPH) | H+ + Nicotinamide adenine dinucleotide phosphate - reduced + Oxidized thioredoxin -> Nicotinamide adenine dinucleotide phosphate + Reduced thioredoxin | cytoplasm | 1.8.1.9 | COBRAProtein695 [CS400_RS10885] or COBRAProtein694 [CS400_RS03250] | -
ACPINAT: acetyl-CoA:phosphinothricin N-acetyltransferase | Acetyl-CoA + Glufosinate <-> Coenzyme A + N-acetylphosphinothricin | cytoplasm | 2.3.1.183 | COBRAProtein727 [CS400_RS13350] | -
CYSDES: cysteine desulfurase | L-Cysteine + [2Fe-1S] desulfurated iron-sulfur cluster -> L-Alanine + [2Fe-2S] iron-sulfur cluster | cytoplasm | 2.8.1.7 | COBRAProtein480 [CS400_RS10160] or COBRAProtein478 [CS400_RS09410] or COBRAProtein731 [CS400_RS06420] | -
SELCYSLY2: cysteine desulfurase / selenocysteine lyase | H+ + Pyridoxine 5'-phosphate + Selenocysteine -> L-Alanine + Pyridoxal 5-phosphate + Selenide | cytoplasm | 4.4.1.16 | COBRAProtein731 [CS400_RS06420] | -
SPMDAT1: Spermidine acetyltransferase | Acetyl-CoA + Spermidine -> N1-Acetylspermidine + Coenzyme A + H+ | cytoplasm | 2.3.1.57 | COBRAProtein739 [CS400_RS13650] | -
SPMDAT2: Spermidine acetyltransferase N8 | Acetyl-CoA + Spermidine -> N8-Acetylspermidine + Coenzyme A + H+ | cytoplasm | 2.3.1.57 | COBRAProtein739 [CS400_RS13650] | -
FRDOr: Ferredoxin reductase (NADPH) | 2 Oxidized ferredoxin + H+ + Nicotinamide adenine dinucleotide phosphate - reduced <-> 2 Reduced ferredoxin + Nicotinamide adenine dinucleotide phosphate | cytoplasm | 1.8.1.2 | COBRAProtein695 [CS400_RS10885] | -
ACTEH2: Acyl CoA hydrolase | c11mdd2coa + H2O <-> c11mdd2ena + Coenzyme A | cytoplasm | - | COBRAProtein746 [CS400_RS07365] | -
ACYP: acylphosphatase | 3-Phospho-D-glyceroyl phosphate + H2O -> 3-Phospho-D-glycerate + H+ + Phosphate | cytoplasm | 3.6.1.7 | COBRAProtein50 [CS400_RS06785] | -
AMID4: Acetamide amidohydrolase | Acetamide + H2O -> Acetate + Ammonium | cytoplasm | 3.5.1.4 | COBRAProtein749 [CS400_RS01830] | -
CHOLD: Choline dehydrogenase | Choline + Nicotinamide adenine dinucleotide <-> Betaine aldehyde + H+ + Nicotinamide adenine dinucleotide - reduced | cytoplasm | 1.1.99.1 | COBRAProtein9 [CS400_RS07270] or COBRAProtein18 [CS400_RS12735] or COBRAProtein22 [CS400_RS15345] | -
FERO: ferroxidase | 4 Fe2+ + 4 H+ + O2 -> 4 Iron (Fe3+) + 2 H2O | cytoplasm | 1.16.3.1 | COBRAProtein762 [CS400_RS14380] | -
GALCTD: galactarate hydro lyase 5 dehydro 4 deoxy D glucarate forming | D-Galactarate -> 5-Dehydro-4-deoxy-D-glucarate + H2O | cytoplasm | 4.2.1.42 | COBRAProtein685 [CS400_RS05350] | -
HPYRDC: hydroxypyruvate carboxy lyase glycolaldehyde forming | H+ + Hydroxypyruvate <-> CO2 + Glycolaldehyde | cytoplasm | 4.1.1.40 | COBRAProtein16 [CS400_RS11995] | -
GCALDD: Glycolaldehyde dehydrogenase | Glycolaldehyde + H2O + Nicotinamide adenine dinucleotide -> Glycolate + 2 H+ + Nicotinamide adenine dinucleotide - reduced | cytoplasm | 1.2.1.21 | - | -
NOX2: NADH oxidase (H2O forming) | 2 H+ + 2 Nicotinamide adenine dinucleotide - reduced + O2 -> 2 H2O + 2 Nicotinamide adenine dinucleotide | cytoplasm | 1.6.3.3 | COBRAProtein504 [CS400_RS10740] | -
R1PK: ATP D ribose 5 phosphate 1 phosphotransferase | ATP + alpha-D-Ribose 1-phosphate <-> ADP + H+ + D-Ribose 1,5-bisphosphate | cytoplasm | 2.7.4.23 | COBRAProtein239 [CS400_RS10390] | -
H2CO3D: carboxylic acid dissociation | CO2 + H2O <-> Carbonic acid | cytoplasm | 4.2.1.1 | COBRAProtein373 [CS400_RS11470] | -
LEULEULAPc: hydrolysis of Leucylleucine in the small intestine for cellular uptake | H2O + Leucylleucine <-> 2 L-Leucine | cytoplasm | 3.4.11.1 | COBRAProtein792 [CS400_RS02785] | -
UGPGPADGT: UDPglucose:poly(glycerol-phosphate) alpha-D-glucosyltransferase | glycp + UDPglucose <-> gglycp + H+ + UDP | cytoplasm | 2.4.1.52 | COBRAProtein334 [CS400_RS11950] | -
DDGALK: 2-dehydro-3-deoxygluconokinase | 2-Dehydro-3-deoxy-D-galactonate + ATP -> 2-Dehydro-3-deoxy-D-galactonate 6-phosphate + ADP + H+ | cytoplasm | 2.7.1.178, 2.7.1.58 | COBRAProtein633 [CS400_RS09845] | -
DDGLK: 2-dehydro-3-deoxygluconokinase | 2-Dehydro-3-deoxy-D-gluconate + ATP -> 2-Dehydro-3-deoxy-D-gluconate 6-phosphate + ADP + H+ | cytoplasm | 2.7.1.178, 2.7.1.45 | COBRAProtein633 [CS400_RS09845] | -
EDA: 2 dehydro 3 deoxy phosphogluconate aldolase | 2-Dehydro-3-deoxy-D-gluconate 6-phosphate -> Glyceraldehyde 3-phosphate + Pyruvate | cytoplasm | 4.1.2.14, 4.1.2.55 | COBRAProtein816 [CS400_RS02990] | -
23PDE2: 2',3'-Cyclic UMP 3'-nucleotidohydrolase | 2,3-Cyclic_UMP + H2O <-> 3-UMP + H+ | cytoplasm | - | COBRAProtein824 [CS400_RS10045] | -
23PDE4: 2',3'-Cyclic CMP 3'-nucleotidohydrolase | 2,3-Cyclic_CMP + H2O <-> 3-CMP + H+ | cytoplasm | - | COBRAProtein824 [CS400_RS10045] | -
23PDE7: 2',3'-Cyclic AMP 3'-nucleotidohydrolase | 2,3,Cyclic_AMP + H2O <-> 3-AMP + H+ | cytoplasm | - | COBRAProtein824 [CS400_RS10045] | -
23PDE9: 2',3'-Cyclic GMP 3'-nucleotidohydrolase | 2,3,Cyclic_GMP + H2O <-> Guanosine 3 phosphate + H+ | cytoplasm | - | COBRAProtein824 [CS400_RS10045] | -
CDPMEK: 4-(cytidine 5'-diphospho)-2-C-methyl-D-erythritol kinase | 4-(cytidine 5-diphospho)-2-C-methyl-D-erythritol + ATP -> 2-phospho-4-(cytidine 5-diphospho)-2-C-methyl-D-erythritol + ADP + H+ | cytoplasm | 2.7.1.148 | COBRAProtein827 [CS400_RS01955] | -